Candidate Homo sapiens genes, from OCR of the figure and alias matching: HMGB1, IRF3, TNF, CD80, CD28, CD86, CTLA4, APC, CD40, CD4

Caption: High‐dose radiotherapy and immunotherapy induce immune activation and the abscopal effect. Below the figure the following: High‐dose radiotherapy (RT), particularly when delivered in hypofractionated regimens or as stereotactic body radiotherapy (SBRT), can act as an immunological adjuvant by inducing immunogenic cell death and promoting systemic antitumor immune responses. Upon exposure to high‐dose RT (> 8 Gy), tumor cells undergo apoptosis, releasing danger‐associated molecular patterns (DAMPs), including HMGB1 and nucleic acids. These DAMPs activate the cytosolic DNA sensor STING (stimulator of interferon genes) pathway in antigen‐presenting cells, resulting in the production of type I interferons (IFN‐I), IL‐6, and TNF, and triggering a DNA‐driven innate immune response. Mature dendritic cells (DCs) uptake tumor‐associated neoantigens and migrate to lymph nodes, where they prime naïve T cells. Cross‐presentation of neoantigens via MHC‐I leads to the activation of antitumor CD8+ cytotoxic T lymphocytes (CTLs), while MHC‐II presentation stimulates CD4+ helper T cells, further amplifying the immune response through the secretion of IL‐2, IFN‐γ, and other cytokines. Activated CD8+ T cells traffic to both irradiated and non‐irradiated tumor sites, mediating the abscopal effect—tumor regression outside of the radiation field. However, tumor immune evasion mechanisms such as PD‐1/PD‐L1 and CTLA‐4 immune checkpoints can inhibit T‐cell activation. Notably, RT upregulates PD‐L1 expression on tumor cells, which paradoxically increases tumor susceptibility to immune checkpoint blockade (ICB). Combining RT with immune checkpoint inhibitors (e.g., anti‐PD‐1 or anti‐CTLA‐4 antibodies) can restore T‐cell function and synergistically enhance antitumor immunity, leading to improved systemic responses
Paper: Radiotherapy and Immune System Interactions Historical Perspectives and Clinical Advancements. Safiy Yahia, et al. Mol Carcinog. 2026 Mar 19;65(6). PMC13178414, F2
Pathway figure: High‐dose radiotherapy and immunotherapy induce immune activation and the abscopal effect
